Reaction: 1,2-Diacyl-sn-glycerol(20:5(5Z,8Z,11Z,14Z,17Z)/16:4(6Z,9Z,12Z,15Z)) (MNXM1091567) + Digalactosyl-diacylglycerol(18:1(9Z)/16:2(9Z,12Z)) (MNXM1092841) = 1,2-Diacyl-3-O-galactosyl-sn-glycerol(18:1(9Z)/16:2(9Z,12Z)) (MNXM1093374) + 1,2-Diacyl-3-O-galactosyl-sn-glycerol(20:5(5Z,8Z,11Z,14Z,17Z)/16:4(6Z,9Z,12Z,15Z)) (MNXM1093381)
Not balanced or not checked.
Compounds:
- 1,2-Diacyl-sn-glycerol(20:5(5Z,8Z,11Z,14Z,17Z)/16:4(6Z,9Z,12Z,15Z)) (MNXM1091567; biggM:12dgr205n3164n1)
- Digalactosyl-diacylglycerol(18:1(9Z)/16:2(9Z,12Z)) (MNXM1092841; biggM:dgdg1819Z162n4)
- 1,2-Diacyl-3-O-galactosyl-sn-glycerol(18:1(9Z)/16:2(9Z,12Z)) (MNXM1093374; biggM:mgdg1819Z162n4)
- 1,2-Diacyl-3-O-galactosyl-sn-glycerol(20:5(5Z,8Z,11Z,14Z,17Z)/16:4(6Z,9Z,12Z,15Z)) (MNXM1093381; biggM:mgdg205n3164n1)

The same reaction in each source database:
- BiGG: Digalactosyl-diacylglycerol(18:1(9Z)/16:2(9Z,12Z)) + 1,2-Diacyl-sn-glycerol(20:5(5Z,8Z,11Z,14Z,17Z)/16:4(6Z,9Z,12Z,15Z)) = 1,2-Diacyl-3-O-galactosyl-sn-glycerol(18:1(9Z)/16:2(9Z,12Z)) + 1,2-Diacyl-3-O-galactosyl-sn-glycerol(20:5(5Z,8Z,11Z,14Z,17Z)/16:4(6Z,9Z,12Z,15Z))

Names: Galactolipid galactosyltransferase(18:1(9Z)/16:2(9Z,12Z))

Source identifiers: BiGG GGGT_OLE_HDDE_17_h
MetaNetX MNXR157688
